Hydrogenase-4 component I (hyfI, b2489, UniProt P77668)

Organism: Escherichia coli K-12 MG1655
EC: 1.-.-.-
General function: Involved in NADH dehydrogenase (ubiquinone) activity
Specific function: Specific function unknown

Metabolites
Carbon dioxide; Formic acid; Hydrogen (gas); Hydrogen ion

Gene Ontology
Function: 4 iron, 4 sulfur cluster binding; binding; catalytic activity; cofactor binding; iron-sulfur cluster binding; metal cluster binding; NADH dehydrogenase (quinone) activity; NADH dehydrogenase (ubiquinone) activity; NADH dehydrogenase activity; oxidoreductase activity; oxidoreductase activity, acting on NADH or NADPH; quinone binding
Process: metabolic process; oxidation reduction

References
PMID 9278503, PMID 16738553, PMID 9205837